Metabolic Pathway of S2227 in Rat and Dog
Toxicological evaluation of a novel cooling compound: 2-(4-methylphenoxy)-N-(1H-pyrazol-3-yl)-N-(2-thienylmethyl)acetamide. Donald S. Karanewsky, et al. Toxicol Rep. 2015;2:1291-1309. PMC5598389, F8

Candidate Mus musculus genes, from OCR of the figure and alias matching: oh, Crat, Os, Hc
